L-homoarginine(in) + L-arginine(out) = L-homoarginine(out) + L-arginine(in)
Rhea reaction RHEA:72799

Left side:
- L-homoarginine [L-homoarginine(1+)] (inside): CHEBI:143006; formula C7H17N4O2, charge 1; SMILES NC(=[NH2+])NCCCC[C@H]([NH3+])C(=O)[O-]
- L-arginine [L-argininium(1+)] (outside): CHEBI:32682; formula C6H15N4O2, charge 1; SMILES NC(=[NH2+])NCCC[C@H]([NH3+])C(=O)[O-]
Right side:
- L-homoarginine [L-homoarginine(1+)] (outside): CHEBI:143006; formula C7H17N4O2, charge 1; SMILES NC(=[NH2+])NCCCC[C@H]([NH3+])C(=O)[O-]
- L-arginine [L-argininium(1+)] (inside): CHEBI:32682; formula C6H15N4O2, charge 1; SMILES NC(=[NH2+])NCCC[C@H]([NH3+])C(=O)[O-]
Reaction SMILES (left to right): NC(=[NH2+])NCCCC[C@H]([NH3+])C(=O)[O-].NC(=[NH2+])NCCC[C@H]([NH3+])C(=O)[O-]>>NC(=[NH2+])NCCCC[C@H]([NH3+])C(=O)[O-].NC(=[NH2+])NCCC[C@H]([NH3+])C(=O)[O-]
Status: approved, transport across a membrane, chemically balanced.

Enzymes curated in Swiss-Prot (4 proteins, 4 organisms):
- Homo sapiens (Human): SLC25A29, Mitochondrial basic amino acids transporter (Q8N8R3; experimental; PMID:24652292)
- Bos taurus (Bovine): SLC25A29, Mitochondrial basic amino acids transporter (Q08DK7; by similarity)
- Mus musculus (Mouse): Slc25a29, Mitochondrial basic amino acids transporter (Q8BL03; by similarity)
- Rattus norvegicus (Rat): Slc25a29, Mitochondrial basic amino acids transporter (Q5HZE0; by similarity)

Literature: PMID:24652292
